Organism: Xenopus laevis
Source: PhosphoSitePlus kinase-substrate dataset
Notation: residue and position, then seven residues on each side, with modifiable residues in lower case

Substrates (1):
- ttk.S (TTK protein kinase S homeolog): S844 GQLIGLNsPNSISRA (in vitro, human kinase)

Kinase: MAPK3
